MNXR169083: reaction in the MetaNetX namespace

Reaction: trans-3-hydroxy-L-proline (MNXM1371801) = cis-3-hydroxy-D-proline (MNXM730698)
Mass and charge balanced.
Compounds:
- trans-3-hydroxy-L-proline (MNXM1371801; chebi:57938), C5H9NO3, charge 0, SMILES O=C([O-])[C@H]1[NH2+]CC[C@@H]1O
- cis-3-hydroxy-D-proline (MNXM730698; chebi:87840), C5H9NO3, charge 0, SMILES O=C([O-])[C@@H]1[NH2+]CC[C@@H]1O

The same reaction in each source database:
- Rhea 47712: trans-3-hydroxy-L-proline = cis-3-hydroxy-D-proline
